PGM1: innate immunity interactions
Curated in InnateDB. Organism: Homo sapiens.

- PAK1 physically interacts with PGM1 (physical interaction). pull down, PMID 15378030; two hybrid, PMID 15378030; anti bait coimmunoprecipitation, breast, PMID 15378030
- Phosphorylation of PGM1 by PAK1 (phosphorylation; PAK1 as enzyme, PGM1 as enzyme target). protein kinase assay, PMID 15378030